Regulator: MLF1
Type: protein
Organism: Homo sapiens
Identifier: P58340
Protein name: Myeloid leukemia factor 1

Targets:
1. MLF1 up-regulates COP1 (indirect). PMID 15861129
2. MLF1 up-regulates TP53 (indirect). PMID 15861129
3. MLF1 up-regulates COPS3 by binding. PMID 15861129